EC 2.7.7.86: cyclic GMP-AMP synthase (BRENDA) (part 1 of 2)

Sun, L.; Wu, J.; Du, F.; Chen, X.; Chen, Z.J. Cyclic GMP-AMP synthase is a cytosolic DNA sensor that activates the type I interferon pathway (2013), Science, 339, 786-791.
Organisms: Homo sapiens, Mus musculus
Protein: CGAS (Q8N884) [Homo sapiens]; Cgas (Q8C6L5) [Mus musculus]
Natural substrates and products: ATP + GTP -> 2 diphosphate + cyclic 3',5'-AMP-GMP (cyclic 3',5'-AMP-GMP is a signalling molecule in mammalian cells that triggers the production of type I interferons and other cytokines) [Homo sapiens, Mus musculus]
Substrates and products: ATP + GTP -> 2 diphosphate + cyclic 3',5'-AMP-GMP [Homo sapiens, Mus musculus]
Activators (+): DNA (the cyclase activity is stimulated by DNA but not by RNA) [Homo sapiens, Mus musculus]
Localisation: cytosol [Homo sapiens, Mus musculus]
Cloning: expressed in HEK293T cells [Homo sapiens]; expressed in HEK293T cells and expressed in Escherichia coli as a SUMO (small ubiquitin-related modifier protein) fusion protein [Mus musculus]
Names used: cGAMP synthase [Homo sapiens, Mus musculus]; cGAS [Homo sapiens, Mus musculus]

Gao, P.; Ascano, M.; Wu, Y.; Barchet, W.; Gaffney, B.L.; Zillinger, T.; Serganov, A.A.; Liu, Y.; Jones, R.A.; Hartmann, G.; Tuschl, T.; Patel, D.J. Cyclic [G(2’,5’)pA(3’,5’)p] is the metazoan second messenger produced by DNA-activated cyclic GMP-AMP synthase (2013), Cell, 153, 1094-1107.
Organisms: Mus musculus
Protein: Cgas (Q8C6L5)
Natural substrates and products: ATP + GTP -> 2 diphosphate + cyclic Gp(2'-5')Ap(3'-5') (over 78% conversion within 40 min)
Metals and ions: Mg2+ (required for activity); Mn2+ (required for activity)
Localisation: cytoplasm
Crystal structure: free enzyme or bound to a 16 base pair complementary double stranded DNA and ATP
Names used: cGAMP synthase; cGAS

Zhang, X.; Shi, H.; Wu, J.; Zhang, X.; Sun, L.; Chen, C.; Chen, Z.J. Cyclic GMP-AMP containing mixed phosphodiester linkages is an endogenous high-affinity ligand for STING (2013), Mol. Cell, 51, 226-235.
Organisms: Homo sapiens
Protein: CGAS (Q8N884)
Natural substrates and products: ATP + GTP -> 2 diphosphate + cyclic Gp(2'-5')Ap(3'-5')
Function: physiological function (cGAMP synthase catalyzes the production of cGAMP that in turn serves as a second messenger to activate innate immune responses)
Names used: cGAMP synthase; cGAS

Ablasser, A.; Schmid-Burgk, J.L.; Hemmerling, I.; Horvath, G.L.; Schmidt, T.; Latz, E.; Hornung, V. Cell intrinsic immunity spreads to bystander cells via the intercellular transfer of cGAMP (2013), Nature, 503, 530-534.
Organisms: Homo sapiens
Protein: CGAS (Q8N884)
Natural substrates and products: ATP + GTP -> 2 diphosphate + cyclic Gp(2'-5')Ap(3'-5')
Function: physiological function (enzyme overexpression induces spontaneous activation of STING and IRF3 phosphorylation in bystander cells)
Cloning: expressed in HEK-293 cells
Names used: cGAS; cyclic GMP-AMP synthase

Kato, K.; Ishii, R.; Goto, E.; Ishitani, R.; Tokunaga, F.; Nureki, O. Structural and functional analyses of dna-sensing and immune activation by human cGAS (2013), PLoS ONE, 8, e76983.
Organisms: Homo sapiens
Protein: CGAS (Q8N884)
Natural substrates and products: ATP + GTP -> 2 diphosphate + cyclic Gp(2'-5')Ap(3'-5')
Function: physiological function (the enzyme induces the activation of STING by producing cGAMP from GTP and ATP)
Localisation: cytosol
Crystal structure: sitting drop vapor diffusion method, using 18% (w/v) PEG3350, 0.2 M ammonium nitrate, 0.5 M NaCl, and 0.02 mM CYMAL-7
Cloning: expressed in Escherichia coli Rosetta2 (DE3) cells
Purification: Ni-NTA column chromatography, HiTrap heparin column chromatography, and Superdex 200 gel filtration
Names used: cGAS; cyclic GMP-AMP synthase

Gao, D.; Wu, J.; Wu, Y.; Du, F.; Aroh, C.; Yan, N.; Sun, L.; Chen, Z. Cyclic GMP-AMP synthase is an innate immune sensor of HIV and other retroviruses (2013), Science, 341, 903-906.
Organisms: Homo sapiens
Protein: CGAS (Q8N884)
Natural substrates and products: ATP + GTP -> 2 diphosphate + cyclic Gp(2'-5')Ap(3'-5')
Function: malfunction (knockout or knockdown of the enzyme blocks cytokine induction by HIV, murine leukemia virus, and simian immunodeficiency virus. cGAS mutant cell lines fail to activate IRF3 in response to HT-DNA transfection or HSV-1 infection); physiological function (the enzyme is an innate immune sensor of HIV and other retroviruses. The enzyme binds to and activates the adaptor protein STING to induce type I interferons and other cytokines)
Localisation: cytosol
Source tissue: THP-1 cell
Names used: cGAS; cyclic GMP-AMP synthase

Collins, A.C.; Cai, H.; Li, T.; Franco, L.H.; Li, X.D.; Nair, V.R.; Scharn, C.R.; Stamm, C.E.; Levine, B.; Chen, Z.J.; Shiloh, M.U. Cyclic GMP-AMP synthase is an innate immune DNA sensor for Mycobacterium tuberculosis (2015), Cell Host Microbe, 17, 820-828.
Organisms: Homo sapiens, Mus musculus
Protein: CGAS (Q8N884) [Homo sapiens]; Cgas (Q8C6L5) [Mus musculus]
Function: physiological function (Mycobacterium tuberculosis activates cyclic guanosine monophosphate-adenosine monophosphate (cGAMP) synthase cGAS in macrophages to produce cGAMP. cGAS localizes with Mycobacterium tuberculosis in human cells and in human tuberculosis lesions. Knockdown or knockout of cGAS in blocks cytokine production and induction of autophagy) [Homo sapiens]; physiological function (Mycobacterium tuberculosis activates cyclic guanosine monophosphate-adenosine monophosphate (cGAMP) synthase cGAS in macrophages to produce cGAMP. cGAS localizes with Mycobacterium tuberculosis in mice cells. Knockdown or knockout of cGAS in blocks cytokine production and induction of autophagy. Mice deficient in cGAS are more susceptible to lethality caused by infection with Mycobacterium tuberculosis) [Mus musculus]
Application: medicine (Mycobacterium tuberculosis activates cyclic guanosine monophosphate-adenosine monophosphate (cGAMP) synthase cGAS in macrophages to produce cGAMP, that activates the adaptor protein stimulator of interferon genes STING to induce type I interferons and other cytokines) [Homo sapiens, Mus musculus]
Names used: MB21D1 [Homo sapiens, Mus musculus]

Andrade, W.A.; Agarwal, S.; Mo, S.; Shaffer, S.A.; Dillard, J.P.; Schmidt, T.; Hornung, V.; Fitzgerald, K.A.; Kurt-Jones, E.A.; Golenbock, D.T. Type I interferon induction by Neisseria gonorrhoeae: dual Requirement of cyclic GMP-AMP synthase and toll-like receptor 4 (2016), Cell Rep., 15, 2438-2448.
Organisms: Homo sapiens
Protein: CGAS (Q8N884)
Function: physiological function (type I interferon induction by Neisseria gonorrhoeae infection Is dependent on cGAS, but not PYHIN family member IFI16. Complete activation of IFN-beta by Neisseria gonorrhoeae infection is an additive effect of both cGAS/stimulator of IFN genes STING and toll-like receptor TLR4 pathways. cGAMP is induced after GC infection and GC DNA transfection)
Source tissue: macrophage
Application: medicine (complete interferon IFN-beta induction by live Neisseria gonorrhoeae depends on both cGAS and toll-like receptor TLR4. Type I IFN is detrimental to the host, and dysregulation of iron homeostasis genes may explain lower bacteria survival in cGAS-/- and TLR4-/- cells)

Li, X.; Shu, C.; Yi, G.; Chaton, C.T.; Shelton, C.L.; Diao, J.; Zuo, X.; Kao, C.C.; Herr, A.B.; Li, P. Cyclic GMP-AMP synthase is activated by double-stranded DNA-induced oligomerization (2013), Immunity, 39, 1019-1031.
Organisms: Homo sapiens, Mus musculus
Protein: CGAS (Q8N884) [Homo sapiens]; Cgas (Q8C6L5) [Mus musculus]
Substrates and products: ATP + GTP -> 2 diphosphate + cyclic Gp(2'-5')Ap(3'-5') (product: product is cyclic Gp(2'-5')Ap(3'-5')) [Homo sapiens, Mus musculus]
Activators (+): dsDNA (presence of dsDNA activates cGAS. dsDNA of 12 bp in length does not activate mcGAS efficiently, dsDNA of 18 bp in length has about 90% activity compared to salmon sperm DNA. Interactions of both DNA binding aites are essential for activation. The two sites bind cooperatively and site B plays a crucial role in binding. DNA binding by induces higher-order complex formation in solution) [Homo sapiens, Mus musculus]
Variants: K160E (mutation dramatically reduces enzyme activity but only slightly reduces DNA binding) [Mus musculus]; K240E (mutation dramatically reduces DNA binding, mutant still exhibits some catalytic activity) [Mus musculus]; R158E (mutation dramatically reduces enzyme activity but only slightly reduces DNA binding) [Mus musculus]; R161E (mutation dramatically reduces enzyme activity but only slightly reduces DNA binding) [Mus musculus]; R222E (mutation dramatically reduces DNA binding, mutant still exhibits some catalytic activity) [Mus musculus]; S165E (mutation dramatically reduces enzyme activity but only slightly reduces DNA binding) [Mus musculus]
Crystal structure: structure of cGAS catalytic domain [Homo sapiens]; structure of mouse cGAS bound to an 18 bp dsDNA. cGAS interacts with dsDNA through two binding sites, forming a 2:2 complex. enzyme forms a dimer in the crystal [Mus musculus]

Zhang, Y.; Yeruva, L.; Marinov, A.; Prantner, D.; Wyrick, P.B.; Lupashin, V.; Nagarajan, U.M. The DNA sensor, cyclic GMP-AMP synthase, is essential for induction of IFN-beta during Chlamydia trachomatis infection (2014), J. Immunol., 193, 2394-2404.
Organisms: Homo sapiens
Protein: CGAS (Q8N884)
Function: physiological function (cGAS is required for IFN-beta expression during chlamydial infection in multiple cell types. Although infected cells deficient for STING or cGAS alone fail to induce IFN-beta, coculture of cells depleted for either STING or cGAS rescues IFN-beta expression. Cyclic GMP-AMP produced in infected cGAS(+)STING(-) cells can migrate into adjacent cells via gap junctions to function in trans in cGAS(-)STING(+) cells)
Localisation: membrane (upon infection with Chlamydia trachomatis cGAS localizes in punctate regions on the cytosolic side of the chlamydial inclusion membrane in association with stimulator of genes STING)
Source tissue: HEK-293T cell; HeLa cell

Storek, K.M.; Gertsvolf, N.A.; Ohlson, M.B.; Monack, D.M. cGAS and Ifi204 cooperate to produce type I IFNs in response to Francisella infection (2015), J. Immunol., 194, 3236-3245.
Organisms: Mus musculus
Function: physiological function (cyclic GMP-AMP synthase cGAS and interferon activated gene Ifi204, are both required for the STING-dependent type I IFN response to Francisella novicida infection. cGAS and Ifi204 cooperate to sense dsDNA and activate the STING-dependent type I IFN pathway. dsDNA from Francisella novicida is an important type I IFN stimulating ligand. cGASSTING signaling leads to activation of the absent in melanoma 2 inflammasome in response to Francisella novicida infection. The absent in melanoma 2 inflammasome is beneficial to the host during Francisella novicida infection, type I IFN signaling by STING and IFN regulatory factor 3 is detrimental to the host)
Source tissue: macrophage (primary and immortalized murine macrophages); RAW-264.7 cell
Application: medicine (cGAS and Ifi204 cooperate to sense cytosolic dsDNA and rancisella. novicida infection to produce a strong type I IFN response)

An, J.; Woodward, J.J.; Sasaki, T.; Minie, M.; Elkon, K.B. Cutting edge: Antimalarial drugs inhibit IFN-beta production through blockade of cyclic GMP-AMP synthase-DNA interaction (2015), J. Immunol., 194, 4089-4093.
Organisms: Homo sapiens
Inhibitors (-): 9-amino-6-chloro-2-methoxyacridine (antimalarial drug, inhibits dsDNA stimulation of cGAS. IC50 value for interferon IFN-beta 0.0053 mM); Quinacrine (antimalarial drug, inhibits dsDNA stimulation of cGAS. IC50 value for interferon IFN-beta 0.0037 mM)
IC50: 0.013 mM for Quinacrine (pH 7.5, 22°C); 0.032 mM for 9-amino-6-chloro-2-methoxyacridine (pH 7.5, 22°C)
Source tissue: HEK-293T cell; THP-1 cell

Motani, K.; Ito, S.; Nagata, S. DNA-mediated cyclic GMP-AMP synthase-dependent and -independent regulation of innate immune responses (2015), J. Immunol., 194, 4914-4923.
Organisms: Mus musculus
Protein: Cgas (Q8C6L5)
Function: physiological function (catalytic product cGAMP-dependent activation of stimulator of IFN genes STING induces highly upregulated CXCL10 gene expression. Formation of a distinct STING dimer is induced by 2'5'-cGAMP, but not 3',5'-3',5'cGAMP. DNase II-/- mice constitutively produce IFN-beta and CXCL10 and accumulate 2',5'-cGAMP in their fetal livers and spleens. DNase II-/- mouse embryonic fibroblasts produce 2',5'-cGAMP in a cGAS-dependent manner during apoptotic cell engulfment. cGAS deficiency does not impair the STING-dependent upregulation of CXCL10 in DNase II-/- mouse embryonic fibroblasts that is induced by apoptotic cell engulfment or DNA lipofection)

Lio, C.W.; McDonald, B.; Takahashi, M.; Dhanwani, R.; Sharma, N.; Huang, J.; Pham, E.; Benedict, C.A.; Sharma, S. cGAS-STING signaling regulates initial innate control of cytomegalovirus infection (2016), J. Virol., 90, 7789-7797.
Organisms: Homo sapiens
Protein: CGAS (Q8N884)
Source tissue: endothelium (primary human endothelial cells mount robust IFN-I responses to human Cytomegalovirus that are dependent upon cyclic GMP-AMP synthase cGAS, STING, and interferon regulatory factor IRF3 signaling)

Wang, Y.; Su, G.H.; Zhang, F.; Chu, J.X.; Wang, Y.S. Cyclic GMP-AMP synthase is required for cell proliferation and inflammatory responses in rheumatoid arthritis synoviocytes (2015), Mediators Inflamm., 2015, 192329.
Organisms: Homo sapiens
Protein: CGAS (Q8N884)
Function: physiological function (cGAS is overexpressed in rheumatoid arthritis fibroblast-like synoviocytes compared with osteoarthritis fibroblast-like synoviocytes. TNFalpha stimulation induces cGAS expression in rheumatoid arthritis fibroblast-like synoviocytes. Overexpression of cGAS promotes the proliferation and knockdown of cGAS inhibits the proliferation of rheumatoid arthritis fibroblast-like synoviocytes. cGAS overexpression enhances the production of proinflammatory cytokines and matrix metalloproteinases as well as AKT and ERK phosphorylation in TNFalpha-stimulated fibroblast-like synoviocytes. In contrast, cGAS silencing inhibits production of proinflammatory cytokines and matrix metalloproteinases as well as AKT and ERK phosphorylation in TNFalpha-stimulated fibroblast-like synoviocytes)
Source tissue: synoviocyte (rheumatoid arthritis synoviocyte)
Application: medicine (cGAS activates the AKT and ERK pathways to promote the inflammatory response of rheumatoid arthritis fibroblast-like synoviocytes)

Wang, J.; Chu, B.; Du, L.; Han, Y.; Zhang, X.; Fan, S.; Wang, Y.; Yang, G. Molecular cloning and functional characterization of porcine cyclic GMP-AMP synthase (2015), Mol. Immunol., 65, 436-445.
Organisms: Sus scrofa
Protein: CGAS (I3LM39)
Function: physiological function (the overexpression of wild-type cGAS in porcine kidney epithelial cells, but not its catalytically inactive mutants, induces IFN-beta expression, which is dependent on STING and IRF3. The downregulation of cGAS by RNAi markedly reduces IFN-beta expression after pseudorabies virus infection or poly(dA:dT) transfection)
Localisation: cytosol; endoplasmic reticulum (membrane of endoplasmic reticulum)
Source tissue: duodenum (mRNA is abundant in the spleen, duodenum, jejunum, and ileum); ileum (mRNA is abundant in the spleen, duodenum, jejunum, and ileum); jejunum (mRNA is abundant in the spleen, duodenum, jejunum, and ileum); PK-15 cell; spleen (mRNA is abundant in the spleen, duodenum, jejunum, and ileum)

Xia, P.; Ye, B.; Wang, S.; Zhu, X.; Du, Y.; Xiong, Z.; Tian, Y.; Fan, Z. Glutamylation of the DNA sensor cGAS regulates its binding and synthase activity in antiviral immunity (2016), Nat. Immunol., 17, 369-378.
Organisms: Mus musculus
Protein: Cgas (Q8C6L5)
Function: physiological function (glutamylation and deglutamylation of cGAS tightly modulate immune responses to infection with DNA viruses. Polyglutamylation of cGAS by the enzyme TTLL6 impeded its DNA-binding ability, whereas TTLL4-mediated monoglutamylation of cGAS blocks its synthase activity. Conversely, carboxypeptidase CCP6 removes the polyglutamylation of cGAS, whereas CCP5 hydrolyzes the monoglutamylation of cGAS, which together lead to the activation of cGAS)
Post-translational modification: glutamylation and deglutamylation of cGAS tightly modulate immune responses to infection with DNA viruses. Polyglutamylation of cGAS by the enzyme TTLL6 impeded its DNA-binding ability, whereas TTLL4-mediated monoglutamylation of cGAS blocks its synthase activity. Conversely, carboxypeptidase CCP6 removes the polyglutamylation of cGAS, whereas CCP5 hydrolyzes the monoglutamylation of cGAS, which together lead to the activation of cGAS

Chen, H.Y.; Pang, X.Y.; Xu, Y.Y.; Zhou, G.P.; Xu, H.G. Transcriptional regulation of human cyclic GMP-AMP synthase gene (2019), Cell. Signal., 62, 109355 .
Organisms: Homo sapiens
Protein: CGAS (Q8N884)
Natural substrates and products: ATP + GTP -> 2 diphosphate + cyclic Gp(2'-5')Ap(3'-5') (overall reaction)
Function: physiological function (cyclic GMP-AMP synthase (cGAS) plays crucial roles in autoimmune disease, anti-tumor response, anti-senescence and anti-inflammatory response)
Expression: down-regulated (knockdown of Sp1 and CREB by siRNA causes 70-80% and 60-70% decrease of protein levels); up-regulated (transcription factors Sp1 and CREB regulate the transcription of the cGAS gene. Overexpression of Sp1 and CREB enhances the protein levels of cGAS by 2 and 2.5folds)
Source tissue: HeLa cell
Variants: mutation of Sp1 and CREB binding sites in the cGAS promoter region leads to an apparent reduction of the cGAS promoter activity. Overexpression of Sp1 and CREB can enhance promoter activity, whereas knockdown of endogenous Sp1 and CREB markedly restrains the cGAS promoter activity. Transcription factors Sp1 and CREB regulate the transcription of the cGAS gene
Cloning: cloning from HeLa cells and analysis of the cGAS promoter region (-414 to +76 relative to the transcription start site), which is involved in the molecular mechanisms controlling the cGAS transcriptional activity, it is sufficient for promoter activity, RT-PCR enzyme expression analysis, transcription start site (TSS) localization of human cGAS (hcGAS) promoter
Names used: C6orf150 (chromosome 6 open reading frame 150); cGAMP synthase; cGAS; hcGAS; MB21D1 (MAB-21 domain-containing protein 1)

Wang, J.; Ba, G.; Han, Y.Q.; Ming, S.L.; Wang, M.D.; Fu, P.F.; Zhao, Q.Q.; Zhang, S.; Wu, Y.N.; Yang, G.Y.; Chu, B.B. Cyclic GMP-AMP synthase is essential for cytosolic double-stranded DNA and fowl adenovirus serotype 4 triggered innate immune responses in chickens (2020), Int. J. Biol. Macromol., 146, 497-507 .
Organisms: Gallus gallus
Protein: F1NVJ8
Natural substrates and products: ATP + GTP -> 2 diphosphate + cyclic Gp(2'-5')Ap(3'-5') (overall reaction)
Metals and ions: Mg2+ (required)
Function: evolution (beta2 and beta6 of cGAS harbor the signature catalytic site residues (E200, D202 and D296) of the NTase superfamily coordinating catalytic Mg2+ ions and nucleotides); malfunction (overexpression of chcGAS induces Ifn-beta and Il-1beta expression. ChcGAS-induced IFN-beta and IL-1beta expression is dependent on the STING signaling pathway. Ablation of chcGAS abrogates dsDNA-stimulated IFN-beta and IL-1beta expression. Knockdown of cGAS promotes FAdV-4 infection); metabolism (STING undergoes large conformational changes by binding to 2',3'-cGAMP and then recruits TANK binding kinase (TBK1), thus resulting in the phosphorylation of IFN-regulated factor 3 (IRF3) and nuclear factor-kappaB (NF-kappaB), and promoting the expression of IFNs and proinflammatory cytokines. chcGAS might be involved in sensing a DNA virus, FAdV-4, in LMH cells); structure comparison of chicken enzyme with human enzyme, overview; physiological function (cyclic GMP-AMP (cGAMP) synthase (cGAS) is a predominant DNA sensor inducing the activation of the innate immune responses that produce proinflammatory cytokines and type I interferons. Cyclic GMP-AMP synthase is essential for cytosolic double-stranded DNA and fowl adenovirus serotype 4 triggered innate immune responses in chickens. Chicken cGAS (chcGAS) participates in avian innate immunity. chcGAS is an important cytosolic DNA sensor activating innate immune responses. After binding dsDNA in the cytosol, cGAS converts adenosine 5'-triphosphate and guanosine 5'-triphosphate to 2',3'-cyclic GMP-AMP (2',3'-cGAMP), which serves as a second messenger for stimulator of interferon genes (STING))
Localisation: cytosol; co-localization of chcGAS with the mitochondria (TOM20), lysosomes (LAMP1), Golgi apparatus (GM130) and endoplasmic reticulum (calnexin) is assessed with immunofluorescence in FLAG-tagged cGAS transfected CEF cells
Source tissue: bone marrow (highest enzyme expression level); bursa of Fabricius (high enzyme expression level); cecum (high enzyme expression level); crop (low enzyme expression level); duodenum (high enzyme expression level); esophagus (high enzyme expression level); gizzard (high enzyme expression level); glandular stomach (high enzyme expression level); heart (low enzyme expression level); ileum (high enzyme expression level); jejunum (high enzyme expression level); kidney (low enzyme expression level); liver (low enzyme expression level); lung (high enzyme expression level); rectum (high enzyme expression level); skeletal muscle (lowest enzyme expression level); skin (high enzyme expression level); spinal cord (low enzyme expression level); spleen (high enzyme expression level); testis (high enzyme expression level); thymus (high enzyme expression level)
Cloning: gene MB21D1, DNA and amino acid sequence determination and analysis, sequence comparisons, phylogenetic analysis, quantitative real-time PCR analysis. Recombinant expression of FLAG-tagged cGAS in CEF cells
Names used: cGAMP synthase; cGAS; chcGAS; Mab-21 domain-containing protein (UniProt); MB21D1

Abdisalaam, S.; Bhattacharya, S.; Mukherjee, S.; Sinha, D.; Srinivasan, K.; Zhu, M.; Akbay, E.A.; Sadek, H.A.; Shay, J.W.; Asaithamby, A. Dysfunctional telomeres trigger cellular senescence mediated by cyclic GMP-AMP synthase (2020), J. Biol. Chem., 295, 11144-11160 .
Organisms: Homo sapiens
Protein: CGAS (Q8N884)
Natural substrates and products: ATP + GTP; comment, then products: overall reaction 2 diphosphate + cyclic Gp(2'-5')Ap(3'-5')
Substrates and products: ATP + GTP overall reaction; products: 2 diphosphate + cyclic Gp(2'-5')Ap(3'-5')
Metals and ions: Mg2+ required
Inhibitors (-): 3-[1-(6,7-dichloro-1H-benzimidazol-2-yl)-5-hydroxy-3-methyl-pyrazol-4-yl]-3H-isobenzofuran-1-one RU-521 or RU.521
Function: metabolism cellular intrinsic mechanism involving the cGAS-mediated cytosolic self-DNA-sensing pathway that initiates premature senescence independently of telomere shortening, overview. Micronuclei generated in response to telomeric DNA replication stress recruit cGAS and cause cellular senescence; physiological function dysfunctional telomeres trigger cellular senescence mediated by cyclic GMP-AMP synthase. Cyclic GMP-AMP synthase (cGAS) recognizing cytosolic chromatin fragments and then activating the stimulator of interferon genes (STING) cytosolic DNA-sensing pathway and downstream interferon signaling. Significantly, genetic and pharmacological manipulation of cGAS not only attenuates immune signaling, but also prevents premature cellular senescence in response to dysfunctional telomeres. cGAS causes premature senescence phenotype in response to dysfunctional telomeres, cGAS-STING-TBK1-IRF3 signaling, mechanism, overview
Localisation: cytosol; micronucleus telomeric DNA and cGAS are co-localized in a limited number of micronuclei
Source tissue: BEAS-2B cell; fibroblast immortalized 82-6 fibroblasts; HT-1080 cell; IMR-90 cell; U2-OS cell
Cloning: gene CGAS, quantitative real-time PCR enzyme expression analysis
Names used: cGAS

Zhao, W.; Xiong, M.; Yuan, X.; Li, M.; Sun, H.; Xu, Y. In silico screening-based discovery of novel inhibitors of human cyclic GMP-AMP synthase a cross-validation study of molecular docking and experimental testing (2020), J. Chem. Inf. Model., 60, 3265-3276 .
Organisms: Homo sapiens
Protein: CGAS (Q8N884)
Natural substrates and products: ATP + GTP -> 2 diphosphate + cyclic Gp(2'-5')Ap(3'-5') (overall reaction)
Substrates and products: a diphosphatase-coupled cGAS activity assay is performed
Inhibitors (-): (1R,2S)-2-(7-oxo-5-phenyl-4,7-dihydropyrazolo[1,5-a]pyrimidine-3-carboxamido)cyclohexane-1-carboxylic acid (PF-06928215, a commercial inhibitor, enzyme binding structure analysis, the pyrazolopyrimidine of PF-06928215 is sandwiched between the guanidinium group of R376 and the aromatic ring of Y436, mimicking the nucleobase. The benzene is anchored in a hydrophobic subpocket lined by the side chains of F488 and L490, molecular dynamics simulations, overview); (3R)-1-(pyrrolo[1,2-a]quinoxalin-4-yl)piperidine-3-carboxylic acid (16.8% inhibition at 0.1 mM); 1,3-dioxo-2,3-dihydro-1H-benzo[de]isoquinoline-6,7-dicarboxylic acid (39.9% inhibition at 0.1 mM); 1-[9-(6-aminopyridin-3-yl)-6,7-dichloro-1,3,4,5-tetrahydro-2H-pyrido[4,3-b]indol-2-yl]-2-hydroxyethan-1-one; 3-[1-(6,7-dichloro-1H-benzimidazol-2-yl)-5-hydroxy-3-methyl-pyrazol-4-yl]-3H-isobenzofuran-1-one (RU-521 or RU.521); 3-[5-(carboxymethyl)-3-oxo-3,5-dihydro[1,2,4]triazino[2,3-a]benzimidazol-2-yl]propanoic acid (29.9% inhibition at 0.1 mM); 4-[2-(2-methyl[1,2,4]triazolo[1,5-c]quinazolin-5-yl)hydrazinyl]-4-oxobutanoic acid (21.8% inhibition at 0.1 mM); 7-methoxy-N9-methyl-N9-[3-[methyl(pyridin-4-yl)amino]propyl]acridine-3,9-diamine; in silico screening-based discovery of inhibitors of human cyclic GMP-AMP synthase, cross-validation study of molecular docking and experimental testing, usage of catalytic domain of human cGAS (h-cGASCD) for virtual screening, overview; suramin
Function: molecular dynamics simulations and structure modeling, overview
pH optimum: 7.5 (assay at)
Temperature optimum: 22 °C (assay at room temperature)
Crystal structure: purified recombinant h-cGASCD in apoform and complexed with inhibitors, by hanging drop vapor diffusion method, mixing of 0.0015 ml of 8-9 mg/ml protein in 20 mM HEPES, pH 7.5, 250 mM KCl, 1 mM TCEP, and 10% glycerine, with 0.0015 ml of reservoir solution containing 17.5-19% v/v PEG 3350 and 0.2 M ammonium citrate, pH 7.0-7.5, 4°C, soaking of crystals for the inhibitor PF-06928215-enzyme complex, X-ray diffraction structure determination and analysis at 1.8 A resolution, molecular replacement using structure PDB ID 4LEV as a search model
Cloning: gene CGAS, recombinant expression of isolated His-tagged h-cGAS catalytic domain in Escherichia coli strain Rosetta 2(DE3)
Purification: recombinant His-tagged catalytic domain of h-cGAS from Escherichia coli strain Rosetta 2(DE3) by nickel affinity chromatography, dialysis, heparin ion exchange chromatography, and gel filtration
Names used: cGAS; h-cGAS

Gallego-Marin, C.; Schrum, J.E.; Andrade, W.A.; Shaffer, S.A.; Giraldo, L.F.; Lasso, A.M.; Kurt-Jones, E.A.; Fitzgerald, K.A.; Golenbock, D.T. Cyclic GMP-AMP synthase is the cytosolic sensor of Plasmodium falciparum genomic DNA and activates type I IFN in malaria (2018), J. Immunol., 200, 768-774 .
Organisms: Homo sapiens
Protein: CGAS (Q8N884)
Natural substrates and products: ATP + GTP -> 2 diphosphate + cyclic Gp(2'-5')Ap(3'-5') (overall reaction)
Substrates and products: quantification of cyclic Gp(2'-5')Ap(3'-5')(2',3'-cGAMP)WS is performed by LC-MS/MS
Metals and ions: Mg2+ (required)
Activators (+): Plasmodium falciparum genomic DNA (activates cGAS in vivo in THP-1 cells, no effect in enzyme-deficient cGAS-/- THP-1 cells. 2',3'-cGAMP is produced in Pf gDNA-transfected THP-1 cells but not in control THP-1 cells)
Function: physiological function (Plasmodium falciparum (Pf, strain 3D7) genomic DNA (gDNA) delivered to the cytosol of human monocytes (THP-1 cells) binds and activates the cyclic GMP-AMP synthase (cGAS). Activated cGAS synthesizes 2',3'-cGAMP, which acts as a second messenger for STING activation and triggers STING/TBK1/IRF3 activation, resulting in type I interferon (IFN) production in human cells. This induction of type I IFN is independent of IFI16. cGAS is an important cytosolic sensor of Plasmodium falciparum genomic DNA (Pf gDNA) and reveal the role of the cGAS/STING pathway in the induction of type I IFN in response to malaria parasites)
Localisation: cytosol
Source tissue: THP-1 cell
Names used: cGAS

Padilla-Salinas, R.; Sun, L.; Anderson, R.; Yang, X.; Zhang, S.; Chen, Z.J.; Yin, H. Discovery of small-molecule cyclic GMP-AMP synthase inhibitors (2020), J. Org. Chem., 85, 1579-1600 .
Organisms: Homo sapiens
Protein: CGAS (Q8N884)
Natural substrates and products: ATP + GTP -> 2 diphosphate + cyclic Gp(2'-5')Ap(3'-5') (overall reaction)
Metals and ions: Mg2+ (required)
Inhibitors (-): (1R,2S)-2-(7-oxo-5-phenyl-4,7-dihydropyrazolo[1,5-a]pyrimidine-3-carboxamido)cyclohexane-1-carboxylic acid (PF-06928215, a commercial inhibitor); (4-amino-6-((4-fluorophenyl)(methyl)amino)-1,3,5-triazin-2-yl)methanol; (4-amino-6-((4-fluorophenyl)amino)-1,3,5-triazin-2-yl)methanol; 1-[9-(6-aminopyridin-3-yl)-6,7-dichloro-1,3,4,5-tetrahydro-2H-pyrido[4,3-b]indol-2-yl]-2-hydroxyethan-1-one; 3-[1-(6,7-dichloro-1H-benzimidazol-2-yl)-5-hydroxy-3-methyl-pyrazol-4-yl]-3H-isobenzofuran-1-one (RU-521 or RU.521); 4,6-dichloro-N-(4-fluorophenyl)-1,3,5-triazin-2-amine; 4-(dimethylamino)-6-((4-fluorophenyl)amino)-1,3,5-triazine-2-carbonitrile; 4-amino-6-((4-fluorophenyl)amino)-N-methyl-1,3,5-triazine-2-carboxamide; 4-amino-6-((4-iodophenyl)amino)-1,3,5-triazine-2-carboxylicacid; 4-amino-6-(4-fluoroanilino)-1,3,5-triazine-2-carboxylic acid; 4-amino-N-benzyl-6-((4-fluorophenyl)amino)-1,3,5-triazine-2-carboxamide; 4-[(4-fluorophenyl)amino]-6-(methylamino)-1,3,5-triazine-2-carbonitrile; 6-((4-fluorophenyl)amino)pyrimidine-4-carboxylic Acid; 6-(1H-benzo[d]imidazol-1-yl)-N2-(4-iodophenyl)-1,3,5-triazine-2,4-diamine; 6-(1H-indazol-1-yl)-N2-(4-iodophenyl)-1,3,5-triazine-2,4-diamine; 6-(1H-indol-1-yl)-N2-(4-iodophenyl)-1,3,5-triazine-2,4-diamine; 6-(4-(2-aminophenyl)-1H-1,2,3-triazol-1-yl)-N2-(4-iodophenyl)-1,3,5-triazine-2,4-diamine; 6-(4-(4-fluorophenyl)-1H-1,2,3-triazol-1-yl)-N2-(4-iodophenyl)-1,3,5-triazine-2,4-diamine; 6-(aminomethyl)-N2-(4-fluorophenyl)-1,3,5-triazine-2,4-diamine; 6-(azidomethyl)-N2-(4-iodophenyl)-1,3,5-triazine-2,4-diamine; 6-chloro-N2-(4-fluorophenyl)-N4,N4-dimethyl-1,3,5-triazine-2,4-diamine; 7-methoxy-N9-methyl-N9-[3-[methyl(pyridin-4-yl)amino]propyl]acridine-3,9-diamine; methyl 3-amino-5-((4-fluorophenyl)amino)benzoate; methyl 4-(dimethylamino)-6-((4-fluorophenyl)amino)-1,3,5-triazine-2-carboxylate; methyl 4-amino-6-((2-iodophenyl)amino)-1,3,5-triazine-2-carboxylate; methyl 4-amino-6-((3,4,5-trifluorophenyl)amino)-1,3,5-triazine-2-carboxylate; methyl 4-amino-6-((4-(trifluoromethyl)phenyl)amino)-1,3,5-triazine-2-carboxylate; methyl 4-amino-6-((4-ethynylphenyl)amino)-1,3,5-triazine-2-carboxylate; methyl 4-amino-6-((4-fluorophenyl)(methyl)amino)-1,3,5-triazine-2-carboxylate; methyl 4-amino-6-((4-fluorophenyl)amino)picolinate; methyl 4-amino-6-((4-hydroxyphenyl)amino)-1,3,5-triazine-2-carboxylate; methyl 4-amino-6-((4-iodophenyl)amino)-1,3,5-triazine-2-carboxylate; methyl 4-amino-6-((4-methoxyphenyl)amino)-1,3,5-triazine-2-carboxylate; methyl 4-amino-6-(3,5-difluoro-4-iodoanilino)-1,3,5-triazine-2-carboxylate (i.e. CU-76, selectively inhibits the DNA pathway in human cells but has no effect on the RIG-I-MAVS or Toll-like receptor pathways); methyl 4-amino-6-(4-iodoanilino)-1,3,5-triazine-2-carboxylate (i.e. CU-32, selectively inhibits the DNA pathway in human cells but has no effect on the RIG-I-MAVS or Toll-like receptor pathways); methyl 4-amino-6-(phenylamino)-1,3,5-triazine-2-carboxylate; methyl 4-amino-6-[(3,5-difluoro-4-iodophenyl)amino]-1,3,5-triazine-2-carboxylate; methyl 4-[(4-fluorophenyl)amino]-6-(methylamino)-1,3,5-triazine-2-carboxylate; discovery of small-molecule cyclic GMP-AMP synthase inhibitors, sceening and molecular docking study using structure PDB ID 4O6A, overview; N-2-(4-iodophenyl)-6-(1,3,4-oxadiazol-2-yl)-1,3,5-triazine-2,4-diamine; N-[2-(1-(4-amino-6-[(4-iodophenyl)amino]-1,3,5-triazin-2-yl)-1H-1,2,3-triazol-4-yl)phenyl]methanesulfonamide; N2-(4-fluorophenyl)-6-(methoxymethyl)-1,3,5-triazine-2,4-diamine; N2-(4-iodophenyl)-6-(1H-pyrazol-1-yl)-1,3,5-triazine-2,4-diamine
IC50: 0.00023 mM for 6-(4-(2-aminophenyl)-1H-1,2,3-triazol-1-yl)-N2-(4-iodophenyl)-1,3,5-triazine-2,4-diamine (pH 7.5, 37°C); 0.00024-0.00027 mM for methyl 4-amino-6-((3,4,5-trifluorophenyl)amino)-1,3,5-triazine-2-carboxylate (pH 7.5, 37°C); 0.00045-0.00066 mM for methyl 4-amino-6-((4-iodophenyl)amino)-1,3,5-triazine-2-carboxylate (pH 7.5, 37°C); 0.00059 mM for 4-amino-6-((4-iodophenyl)amino)-1,3,5-triazine-2-carboxylicacid (pH 7.5, 37°C); 0.0014 mM for methyl 4-amino-6-((4-ethynylphenyl)amino)-1,3,5-triazine-2-carboxylate (pH 7.5, 37°C); 0.0015 mM for methyl 4-amino-6-[(3,5-difluoro-4-iodophenyl)amino]-1,3,5-triazine-2-carboxylate (pH 7.5, 37°C); 0.0023 mM for 6-(aminomethyl)-N2-(4-fluorophenyl)-1,3,5-triazine-2,4-diamine (pH 7.5, 37°C); 0.0025 mM for N-2-(4-iodophenyl)-6-(1,3,4-oxadiazol-2-yl)-1,3,5-triazine-2,4-diamine (pH 7.5, 37°C); 0.0034 mM for N2-(4-iodophenyl)-6-(1H-pyrazol-1-yl)-1,3,5-triazine-2,4-diamine (pH 7.5, 37°C); 0.0038 mM for 4-amino-6-(4-fluoroanilino)-1,3,5-triazine-2-carboxylic acid (pH 7.5, 37°C); 0.0039 mM for (4-amino-6-((4-fluorophenyl)(methyl)amino)-1,3,5-triazin-2-yl)methanol (pH 7.5, 37°C); 0.0043 mM for (4-amino-6-((4-fluorophenyl)amino)-1,3,5-triazin-2-yl)methanol (pH 7.5, 37°C); 0.0045 mM for methyl 4-amino-6-((4-methoxyphenyl)amino)-1,3,5-triazine-2-carboxylate (pH 7.5, 37°C); 0.005 mM for methyl 4-amino-6-(phenylamino)-1,3,5-triazine-2-carboxylate (pH 7.5, 37°C); 0.0087 mM for methyl 4-amino-6-((4-hydroxyphenyl)amino)-1,3,5-triazine-2-carboxylate (pH 7.5, 37°C); 0.0131 mM for methyl 4-amino-6-((2-iodophenyl)amino)-1,3,5-triazine-2-carboxylate (pH 7.5, 37°C); 0.0149 mM for methyl 4-amino-6-((4-(trifluoromethyl)phenyl)amino)-1,3,5-triazine-2-carboxylate (pH 7.5, 37°C); 0.1 mM for 6-(azidomethyl)-N2-(4-iodophenyl)-1,3,5-triazine-2,4-diamine (pH 7.5, 37°C)
Function: malfunction (aberrant activation of cGAS is associated with various autoimmune disorders); physiological function (GMP-AMP synthase (cGAS) is a cytosolic DNA sensor and plays an important role in the type I interferon response. DNA from either invading microbes or self-origin triggers the enzymatic activity of cGAS)
Expression: up-regulated (DNA from either invading microbes or self-origin triggers the enzymatic activity of cGAS)
Localisation: cytosol
pH optimum: 7.5 (assay at)
Temperature optimum: 37 °C (assay at)
Names used: cGAS; cyclic guanosine monophosphate-adenosine monophosphate synthase; hcGAS